PBPRB0322 regulon
Photobacterium profundum SS9, RegPrecise 3

Biological process: Metabolite transport
Regulator family: GntR/MocR
Regulator locus tag: PBPRB0322
Regulog: PBPRB0322 - Vibrionales
Regulator type: Transcription factor
Size: 2 genes in 2 operons
Method: comparative genomics reconstruction; positions are relative to the first gene's start codon

Regulated operons:
- PF01810. Sites: CATTGTCAC-(10)-GGTACATTT at -167 (score 7.8); AATTGTTAT-(9)-TGAACAATA at -91 (score 7.6). Genes: PF01810 (PBPRB0323): Transporter, LysE family.
- PBPRB0322. Sites: TATTGTTCA-(9)-ATAACAATT at -94 (score 7.6); AAATGTACC-(10)-GTGACAATG at -19 (score 7.8). Genes: PBPRB0322: Transcriptional regulator, GntR family domain / Aspartate aminotransferase (EC 2.6.1.1).
